RBM15 (RNA binding motif protein 15)
Signalling relations curated in SPIKE. Organism: Homo sapiens.

Upstream: ATM regulates (effect not stated) RBM15 by phosphorylation [Matsuoka 2007, PMID 17525332]